# compound 12e [PMID: 18605714]
Type: synthetic organic

Targets:
1. PLA2-G5 [PLA2G5] (inhibitor, inhibition; pIC50 7.5; human; PMID 18605714)
2. sPLA2-10 [PLA2G10] (inhibitor, inhibition; pIC50 7.7; human; PMID 18605714)
3. sPLA2-1B [PLA2G1B] (inhibitor, inhibition; pIC50 7.1; human; PMID 18605714)
4. sPLA2-2A [PLA2G2A] (inhibitor, inhibition; pIC50 7.4; human; PMID 18605714)
5. sPLA2-2D [PLA2G2D] (inhibitor, inhibition; pIC50 8.1; human; PMID 18605714)
6. sPLA2-2E [PLA2G2E] (inhibitor, inhibition; pIC50 8.1; human; PMID 18605714)
7. sPLA2-2F [PLA2G2F] (inhibitor, inhibition; pIC50 7.3; human; PMID 18605714)